Reaction: L-Aspartate + N-Methylcarbamoyl phosphate <-> Phosphate + N-Methylcarbamoyl-L-aspartate (SABIO-RK)

Escherichia coli: aspartate carbamoyltransferase (EC 2.1.3.2).
  N-Methylcarbamoyl phosphate + L-Aspartate => Phosphate + N-Methylcarbamoyl-L-aspartate; rate law Substrate inhibition; pH 7.8, 28 °C; concentration(N-Methylcarbamoyl phosphate) 0.01 M, Km(L-Aspartate) 0.14 ± 0.014 M, Vmax 4.5e-06 ± 4.5e-07 mol s^-1 g^-1, concentration(unknown compound) 0.143 mg/ml, Ki(L-Aspartate) 0.76 ± 0.152 M
  N-Methylcarbamoyl phosphate + L-Aspartate => N-Methylcarbamoyl-L-aspartate + Phosphate; rate law Sequential; pH 7.8, 28 °C; concentration(unknown compound) 0.143 mg/ml, Km(L-Aspartate) 0.14 ± 0.014 M, concentration(L-Aspartate) 0 to 0.0005 M, concentration(N-Methylcarbamoyl phosphate) 0 to 0.01 M, Vmax 4.5e-06 ± 4.5e-07 mol s^-1 g^-1, Ki(N-Methylcarbamoyl phosphate) 6e-05 ± 6e-06 M